Tetraspanins as Potential Therapeutic Candidates for Targeting Flaviviruses
Tetraspanins as Potential Therapeutic Candidates for Targeting Flaviviruses. Waqas Ahmed, et al. Front Immunol. 2021;12:630571. PMC8097176, F3

Role of tetraspanins in exosome biogenesis and modulation of immune signaling. (A) Role of tetraspanins in exosome biogenesis is shown. The early endosome formation is the first step in vesicle uptake and recycling. Development of early multivesicular bodies (MVBs, shown in green complex) is dependent on sorting of cytosolic proteins, clathrin-coated membranes, RNA molecules, tetraspanin-enriched domains (TEMs), and lipid rafts. The sorting and packaging of several other molecules into exosomes cannot be ruled out and has not been shown for simplicity. Some mature multivesicular bodies (MVBs) fuse with the hydrolytic lysosome, where the vesicular cargo is subsequently degraded. The membranes of late MVBs fuses with the plasma membrane resulting in the release of exosomes/EVs into the extracellular environment. (B) Tetraspanins role in miRNA modulation is shown. Tetraspanins directly or indirectly interacts with different signaling molecules and receptor(s) at the membranes/lipid rafts, and organize into the specialized tetraspanin-enriched micro-domains (TEMs) that might play significant role during exosome cargo sorting (miRNAs, RNA, and proteins) from viral-infected cells to recipient cell. (C) Tetraspanin involvement in signaling pathway is shown. Exosomes are potential in the context of modulation of an immune response through their ability to present MHC–peptide complexes to specific cells, resulting in activation of T cells and antigen presentation cells.
